Using gene expression data to direct breast cancer therapy: Evidence from a pre-clinical trial
Using gene expression data to direct breast cancer therapy: Evidence from a pre-clinical trial. Shams Reaz, et al. J Mol Med (Berl). ;96(2):111-117. PMC5921923, F1

Using the MMTV-Myc mouse model, EMT and Papillary tumors were used in a proof of principle experiment to predict therapy. For all tumors RNA was collected and gene expression was surveyed. Signaling pathway predictions (red on, blue off) for key signaling pathways were calculated based on gene expression signatures. EMT tumors were then transplanted to the mammary glands of syngenic mice. Once tumors reached 6 mm in the largest dimension, therapy for EMT, control therapy based on papillary tumors and vehicle control therapy was initiated in each cohort of mice. EMT treatment was found to be effective and specific for EMT tumors. Papillary treatment was also shown to be effective and specific for papillary tumors (not shown).

Text mining of the figure suggests these Homo sapiens genes: EGFR, MYC, RHOA, SRC, STAT3
